MMP2
Organism: Homo sapiens
Modification: cleavage
Protein name: 72 kDa type IV collagenase

Substrates and sites (the sources may list a subunit or partner of the modifying enzyme):
A2M: Gly702 [SIGNOR; PMID 9344465]; Arg719 [SIGNOR; PMID 9344465]
CCL7: Gly27 [HPRD; PMID 10947989, 12149192]
DCN: Glu30 [SIGNOR; PMID 9148753]; Ser240 [SIGNOR; PMID 9148753]
FGFR1: Val277 [HPRD; PMID 8692946]; Val279 [HPRD; PMID 8692946]; Val366 [HPRD; PMID 8692946]
HAPLN1: His31 [SIGNOR; PMID 7694569]; Leu40 [SIGNOR; PMID 7694569]
KISS1: Gly118 [HPRD; PMID 12879005]
PZP: Thr718 [SIGNOR; PMID 9344465]